Organism: Escherichia coli K-12 MG1655
EC: 2.5.1.54
General function: Involved in catalytic activity
Specific function: Stereospecific condensation of phosphoenolpyruvate (PEP) and D-erythrose-4-phosphate (E4P) giving rise to 3-deoxy-D- arabino-heptulosonate-7-phosphate (DAHP)

## Pathways
Metabolic pathways (eco01100); Phenylalanine, tyrosine and tryptophan biosynthesis (ec00400)

## Metabolites
2-Dehydro-3-deoxy-D-arabino-heptonate 7-phosphate; 3-deoxy-D-arabino-heptulosonate-7-phosphate; D-Erythrose 4-phosphate; Inorganic phosphate; Phosphate; Phosphoenolpyruvic acid; Water

## Gene Ontology
Function: 3-deoxy-7-phosphoheptulonate synthase activity; catalytic activity; transferase activity; transferase activity, transferring alkyl or aryl (other than methyl) groups
Process: aromatic amino acid family biosynthetic process; biosynthetic process; cellular amino acid and derivative metabolic process; cellular amino acid biosynthetic process; cellular amino acid metabolic process; cellular metabolic process; metabolic process

## References
PMID 9278503, PMID 6125934, PMID 16738553, PMID 9298646, PMID 8905232, PMID 10425687, PMID 18723842

Protein: Phospho-2-dehydro-3-deoxyheptonate aldolase, Phe-sensitive (aroG, b0754, UniProt P0AB91); also called 3-deoxy-D-arabino-heptulosonate 7-phosphate synthase, DAHP synthase, Phospho-2-keto-3-deoxyheptonate aldolase